# D-Galacturonate <=> D-Galacturonolactone + H2O
KEGG reaction R01984

Equation
D-Galacturonate <=> D-Galacturonolactone + H2O

Compounds
  H2O (C00001, H2O)
  D-Galacturonate (C00333, C6H10O7)
  D-Galacturonolactone (C06430, C6H8O6)

Substrate-product pairs
  D-Galacturonate / D-Galacturonolactone (RC00531)

Comment
  unclear reaction (similar to ec 3.1.1.19, R01484)
